Text mining of the figure suggests these Homo sapiens genes: PIK3CA, PIK3CB, PIK3CD, PIK3CG, PIK3R3, PIK3R4, PIK3R5, PIK3R6, PIK3R1, PIK3R2, AKT1, AKT2, AKT3, MTOR, DYNLL1, MAP1LC3A, BECN1, ANGPT1, ANGPT2, ANGPT4, AREG, BDNF, CSF1, EFNA1, EFNA2, EFNA3, EFNA4, EFNA5, EGF, EREG, FGF1, FGF10, FGF16, FGF17, FGF18, FGF19, FGF2, FGF20, FGF21, FGF22, FGF23, FGF3, FGF4, FGF5, FGF6, FGF7, FGF8, FGF9, FLT3LG, HGF, IGF1, IGF2, INS, KITLG, NGF, NTF3, NTF4, PDGFA, PDGFB, PDGFC, PDGFD, PGF, TGFA, VEGFA, VEGFB, VEGFC, VEGFD, NPPB, MLC1, SI

Caption: Salvia miltiorrhiza Bunge and its active metabolites regulate PI3K/Akt signaling pathway to prevent MF
Paper: Salvia miltiorrhiza Bunge root in the treatment of myocardial fibrosis: research progress and challenges. Qianrong Li, et al. Front Pharmacol. 2025;16(NA). PMC11994599, F6
Pathway figure: Salvia miltiorrhiza Bunge root in the treatment of myocardial fibrosis: research progress and challenges
